Relations of Homo sapiens HMGXB3 in Comparative Toxicogenomics Database, through Pathway Commons
Pathway Commons computed the links between genes from records about chemicals. Many just mean that two genes share a chemical or a treatment in the cited papers.

HMGXB3 has its expression controlled by PPARA [PMID 19710929].
HMGXB3 is affected by 17beta-hydroxy-5alpha-androstan-3-one [PMID 29581250]; Arsenic [PMID 25304211]; N(alpha)-methyl-L-tryptophan [PMID 31054353]; Selenium [PMID 19244175]; aristolochic acid A [PMID 33212167]; asbestos [PMID 17297452]; benzo[a]pyrene [PMID 27901495]; bisphenol A [PMID 31601247]; doxorubicin [PMID 29803840]; fulvestrant [PMID 31601247]; geraniol [PMID 27683099]; pirinixic acid [PMID 19710929].